MNXR202778: reaction in the MetaNetX namespace

Reaction: 9-hydroxy-octadecanoate (MNXM104659) + 1,2,3-tri-(9Z)-hexadecenoylglycerol (MNXM84424) = 1,3-di-(9Z)-hexadecenoylglycerol (MNXM146760) + 9-(9Z-hexadecenoyloxy)-octadecanoate (MNXM163229)
Mass and charge balanced.

The same reaction in each source database:
- Rhea 77943: 1,2,3-tri-(9Z)-hexadecenoylglycerol + 9-hydroxy-octadecanoate = 1,3-di-(9Z)-hexadecenoylglycerol + 9-(9Z-hexadecenoyloxy)-octadecanoate
